Organism: Escherichia coli (strain SMS-3-5 / SECEC)

Sub-pathway: L-methionine from L-homocysteine (MetE route)
Step 1 of 1: 5-methyltetrahydropteroyltriglutamate--homocysteine methyltransferase, gene metE (EcSMS35_4195), UniProt B1LM00, EC 2.1.1.14
  5-methyltetrahydropteroyltri-L-glutamate + L-homocysteine = tetrahydropteroyltri-L-glutamate + L-methionine [RHEA:21196]
  Cofactors: Zn(2+)
  Function: Catalyzes the transfer of a methyl group from 5-methyltetrahydrofolate to homocysteine resulting in methionine formation.
  Evidence for the pathway: by sequence model

Sub-pathway: O-succinyl-L-homoserine from L-homoserine
Step 1 of 1: Homoserine O-succinyltransferase, gene metAS (EcSMS35_4467), UniProt B1LPH0, EC 2.3.1.46
  L-homoserine + succinyl-CoA = O-succinyl-L-homoserine + CoA [RHEA:22008]
  Location: Cytoplasm
  Function: Transfers a succinyl group from succinyl-CoA to L-homoserine, forming succinyl-L-homoserine.
  Evidence for the pathway: by sequence model

Pathway: L-methionine biosynthesis via de novo pathway (amino-acid biosynthesis) in Escherichia coli (strain SMS-3-5 / SECEC).
